# interleukin 13 (IL13)
Organism: Homo sapiens

Receptors in cell-cell communication lists:
1. IL13RA 1/2: listed by Kirouac 2010